Gene cluster studied by experiment.
Organism: Saccharicrinis fermentans DSM 9555
Genome: NZ_KI912107.1, 951732-990598
Loci: CYTFE_RS0104030-CYTFE_RS24910
Evidence: enzyme activity assay, recombinant protein expression, NMR, HPLC, clone and expression
PMID: 38442258

Genes in order:

CYTFE_RS0104030, 1-1134 (+): mandelate racemase/muconate lactonizing enzyme family protein
CYTFE_RS0104035, 1139-2575 (+): aldehyde dehydrogenase family protein
CYTFE_RS24905, 2705-3379 (+): bifunctional 4-hydroxy-2-oxoglutarate aldolase/2-dehydro-3-deoxy-phosphogluconate aldolase
CYTFE_RS0104050, 3622-4713 (+): signal transduction protein, PfkB
CYTFE_RS0104055, 4736-7960 (+): CAZyme, GH2
CYTFE_RS0104060, 8333-9190 (+): transcription factor, HTH_AraC,HTH_AraC,DBD-SUPERFAMILY + 0035607,DBD-SUPERFAMILY + 0035607
CYTFE_RS0104065, 9721-12807 (+): transporter, TC 1.B.14.6.1
CYTFE_RS0104070, 12836-14551 (+): RagB/SusD family nutrient uptake outer membrane protein
CYTFE_RS0104075, 15229-17247 (+): CAZyme, GH127
CYTFE_RS0104080, 17297-19306 (+): CAZyme, GH127
CYTFE_RS0104085, 19318-20964 (+): sulfatase
CYTFE_RS0104090, 21040-22965 (+): FAD-dependent oxidoreductase
CYTFE_RS0104095, 23179-25464 (+): CAZyme, GH167
CYTFE_RS0104100, 25821-27713 (+): CAZyme, GH110
CYTFE_RS0104105, 27875-31015 (+): transporter, TC 1.B.14.6.1
CYTFE_RS0104110, 31027-32778 (+): RagB/SusD family nutrient uptake outer membrane protein
CYTFE_RS0104115, 32801-34462 (+): hypothetical protein
CYTFE_RS0104120, 34572-35021 (+): hypothetical protein
CYTFE_RS0104125, 35640-37289 (+): sulfatase
CYTFE_RS24910, 37344-38867 (+): sulfatase-like hydrolase/transferase

This is carrageenan degradation locus of Saccharicrinis fermentans DSM 9555 (PUL0731).